Schematic model for IL-1 mediated induction of IL-22 in cancer
Targeting interleukin-22 for cancer therapy. Anamarija Markota, et al. Hum Vaccin Immunother. 2018;14(8):2012-2015. PMC6149728, F1

IL-22 production is induced by cancer cell mediated activation of IL-1 signaling pathway. Cancer cells induce NLRP3 inflammasome with the subsequent release of IL-1β from both myeloid and T cells. IL-1 receptor signaling via the transcription factors AhR and RORγt induces IL-22 production by mixed T helper cell population comprised of Th1, Th17, and Th22 cells.

Automatic matches of the figure's words to Homo sapiens gene names (unchecked): NLRP3, IL1B, AHR, IL16
